EC 1.7.2.6: hydroxylamine dehydrogenase (BRENDA) (part 1 of 3)
Synonyms: HAO, HCR, HOA, hydroxylamine cytochrome c554 oxidoreductase, hydroxylamine oxidase, hydroxylamine oxidoreductase, hydroxylamine-cytochrome c reductase, hydroxylamine:oxygen oxidoreductase
BRENDA pathways: denitrification; nitrate assimilation
KEGG pathways: Microbial metabolism in diverse environments; Nitrogen metabolism
MetaCyc pathways: ammonia oxidation I (aerobic)

Protein in Nitrosomonas europaea: studied in [Rees 1968a, Tatsuaki 1988, Balny 1988, Prince 1987, Hooper 1984, Hooper 1983, Lipscomb 1982, Terry 1981, Hooper 1979, Yamanaka 1979, Hooper 1978, Hooper 1977, Andersson 1984, Rees 1968b, Ritchie 1974, Nasri 1987, Numata 1990, Hooper 1982, Yamanaka 1980, Arciero 1998, Arciero 1993, Collins 1993, Hendrich 2001, Hommes 1996, Logan 1995a]; studied in [Nejidat 1997, Yamagata 2000, DiSpirito 1985, Logan 1995b, Arp 2002, Hendrich 2002, Cabail 2003, Cabail 2005, Kurnikov 2005, Pulcu 2007, Radniecki 2009, Cedervall 2009, Kostera 2010, Hooper 1991, Hendrich 1994, Keluskar 2013, Caranto 2017]; ATCC 25978T [Tokuyama 2004]; cells contain three gene copies encoding hydroxylamine oxidoreductase [Hommes 2002]; hao1 (Q50925) [Igarashi 1997, Cedervall 2013, Nishigaya 2016, Smith 2019]
Natural substrates and products in Nitrosomonas europaea: hydroxylamine + ferricytochrome c + H2O -> nitrite + ferrocytochrome c + H+ (energy production) [Rees 1968a]; hydroxylamine + ferricytochrome c554 + H2O -> nitrite + ferrocytochrome c554 + H+ [Hommes 1996, Pulcu 2007]; hydroxylamine + ferricytochrome c + H2O -> nitrite + ferrocytochrome c + H+ [Arp 2002, Hommes 2002, Hendrich 2002, Cabail 2003, Cabail 2005, Radniecki 2009, Cedervall 2009]; hydroxylamine + ferricytochrome c + H2O => nitrite + ferrocytochrome c + H+ [Kostera 2010]; hydroxylamine + H2O + 4 ferricytochrome c -> nitrite + 4 ferrocytochrome c + 5 H+ [Nishigaya 2016]
Substrates and products in Nitrosomonas europaea: hydroxylamine + ferricytochrome c + H2O -> nitrite + ferrocytochrome c + H+ [Rees 1968a, Prince 1987, Lipscomb 1982, Hooper 1979, Rees 1968b, Yamanaka 1980, Logan 1995b, Tokuyama 2004, Hendrich 1994]; oxidation of hydroxylamine by the enzyme results in the production of a mixture of HNO2/HNO3 [Hooper 1979]; hydroxylamine + H2O + ferricytochrome c <=> nitrite + ferrocytochrome c + H+ [Yamanaka 1979]; hydrazine + phenazine methosulfate -> N2 + reduced phenazine methosulfate [Hooper 1977]; hydroxylamine + ferricytochrome c + H2O -> nitrite + ferrocytochrome c + H+ (in presence of diethyldithiocarbamate, hydroxylamine is oxidized to nitrite, for each mol of nitrite produced approximately 1 mol of diethyldithiocarbamate is oxidized to bis(diethyldithiocarbamoyl)disulfide) [Hooper 1977]; hydroxylamine + O2 -> nitrite + H2O (phenazine methosulfate, dichlorophenolindophenol, mammalian cytochrome c and 3-(4,5-dimethylthiazolyl-2)-2,5-diphenyltetrazolium chloride can serve as electron acceptors) [Hooper 1977]; hydroxylamine + ferricyanide -> nitrite + ferrocyanide + H+ (more than 90% of added hydroxylamine is oxidized to nitrite within 10 min when 10times as much ferricyanide as hydroxylamine is added) [Yamanaka 1980]; hydroxylamine + ferricytochrome c + H2O -> nitrite + ferrocytochrome c + H+ (Nitrosomonas cytochrome c-554 can act as electron carrier) [Yamanaka 1980]; hydroxylamine + ferricytochrome c554 + H2O -> nitrite + ferrocytochrome c554 + H+ (ferricytochrome is a c554 better electron acceptor than horse heart cytochrome c) [Yamanaka 1980]; hydroxylamine + ferricytochrome c554 + H2O -> nitrite + ferrocytochrome c554 + H+ [Arciero 1993, Arp 2002, Hommes 2002, Hooper 1991, Igarashi 1997]; hydroxylamine + ferricytochrome c + H2O -> nitrite + ferrocytochrome c + H+ (mammalian cytochrome c can serve as electron acceptor) [Logan 1995a]; hydroxylamine + 3-(4,5-dimethylthiazol-2-yl)-2,5-diphenyl-2H-tetrazolium bromide + H2O -> nitrite + ? [Nejidat 1997]; hydroxylamine + phenazine methosulfate + H2O -> nitrite + ? [Nejidat 1997]; hydrazine + ferricytochrome c -> ? + ferrocytochrome c [Logan 1995b]; hydrazine + O2 -> N2 + H2O [Hendrich 2002]; hydroxylamine + ferricytochrome c554 -> nitric oxide + ferrocytochrome c554 + H+ [Cabail 2003]; hydroxylamine + N,N'-bis(carboxymethyl)-N,N'-dinitroso-1,4-phenylenediamine -> nitric oxide + ? [Cabail 2003]; hydroxylamine + ferricytochrome c + H2O => nitrite + ferrocytochrome c + H+ [Kurnikov 2005]
Substrates and products in Nitrosomonas europaea: hydroxylamine + reduced methyl viologen + H+ => NH4+ + oxidized methyl viologen + H2O [Kostera 2010]; hydroxylamine + Ru(NH3)63+ + H+ => nitric oxide + Ru(NH3)62+ + H+ [Kostera 2010]; HAO does not catalyze the disproportionation of hydroxylamine, despite the thermodynamic favorability of such a process, and the apparent opportunity presented by the HAO structure [Kostera 2010]; nitrite + reduced methyl viologen + H+ -> NH4+ + oxidized methyl viologen + H2O (HAO acts like a cytochrome c nitrite reductase, which catalyzes the six-electron reduction of nitrite to NH4+ by reduced methyl viologen) [Kostera 2010]; hydroxylamine + H2O + 4 ferricytochrome c -> nitrite + 4 ferrocytochrome c + 5 H+ (usage of horse heart cytochrome c) [Nishigaya 2016]; optimization of HAO activity assay method, evaluation, overview [Nishigaya 2016]; hydroxylamine + 3 ferricytochrome c -> nitric oxide + 3 ferrocytochrome c + 3 H+ [Smith 2019]; hydroxylamine + 2,6-dichlorophenolindophenol -> nitric oxide + oxidized 2,6-dichlorophenolindophenol + H+ [Caranto 2017]; hydroxylamine + cytochrome c -> nitric oxide + oxidized cytochrome c + H+ [Caranto 2017]; hydroxylamine + phenazine methosulfate -> nitric oxide + oxidized phenazine methosulfate + H+ [Caranto 2017]
Cofactors in Nitrosomonas europaea: heme [Rees 1968a, Terry 1981, Hooper 1978, Rees 1968b, Yamanaka 1980, Arciero 1998, Nejidat 1997, Hommes 2002, Kurnikov 2005, Hooper 1991, Smith 2019, Caranto 2017]; heme (heme-like chromophore P-460 is part of substrate-binding site) [Balny 1988]; heme (resolution of the hemes by redox potentiometry and electron spin resonance spectroscopy) [Prince 1987]; heme (multi-heme enzyme containing at least 5 thermodynamically distinct c-type hemes and the heme-like moiety P460) [Prince 1987]; heme (contains hemes c-553, c-559 and P-460 in the ratio 5:2:1, P-460 is the site of electron entry) [Hooper 1984]; heme contains c hemes and the CO-binding heme P-460 in a 7:1 ratio [Hooper 1983]; heme (resolution of multiple heme centers by electron paramagnetic resonance spectroscopy) [Lipscomb 1982]; heme (contains seven C-type hemes and one P460-type heme per alphabeta subunit) [Lipscomb 1982]; heme (enzyme posseses heme c molecules in different states) [Yamanaka 1979]; heme (each alpha,beta subunit of the (alpha,beta)3 subunit structure contains 7-8 c-type hemes and one prosthetic group P-460, P-460 is a MW 17000 protein fragment) [Andersson 1984]; heme (contains at least one b- and one c-type cytochrome) [Rees 1968b]; heme enzyme consists of one alpha-beta-3 subunit and contains seven-eight c-type hemes and P460 [Nasri 1987]; heme contains cytochrome P460 [Numata 1990]; heme (covalently bound c-heme and P460) [Arciero 1993]; heme (octaheme subunit) [Arciero 1993]; heme 7 c-type hemes and 1 P460 [Collins 1993]; heme (8 hemes per subunit: a triheme cluster, four hemes that are electronically coupled in two distinguishable pairs and one of these pairs is at the active site, and one heme that is not part of a cluster) [Hendrich 2001]; heme (7 c-type hemes and 1 P460) [Logan 1995a]; heme (each subunit of the enzyme contains 7 c-hemes and 1 heme P460. The latter, a c-heme crosslinked from a methylene carbon to the ring of a protein tyrosine, forms part of the active site) [Logan 1995b]; heme (8 hemes per subunit) [Arp 2002]; heme (each subunit contains eight c-type hemes (inclusive one P460 heme)) [Arp 2002]; heme (8 heme per subunit) [Hendrich 2002]; heme (each subunit contains seven c-type hemes and an eighth heme known as P460) [Cabail 2003]; heme c [Cabail 2003]; each monomer contains 7 c-type hemes and a novel heme known as P460, the role of the c-hemes appears to be the transfer of electrons from the P460 active site to 1 or more electron acceptors, cytochrome c554 is the most likely candidate as the electron acceptor [Cabail 2003]
Cofactors in Nitrosomonas europaea: cytochrome c554 [Cabail 2005, Pulcu 2007]; heme c (enzyme contains 21 c-type hemes) [Cabail 2005]; hydroxylamine oxidation takes place on three novel hemes known as P460 [Cabail 2005]; heme (the enzyme contains eight heme groups per monomer) [Pulcu 2007]; heme (each monomer contains seven c-type hemes and one heme P460) [Cedervall 2009]; heme (each subunit contains seven c-type hemes and one heme P460) [Cedervall 2009]; heme (the enzyme contains eight hemes per subunit, seven C-type cytochromes and one heme P460) [Hendrich 1994]; heme (the enzyme contains 24 hemes, localized in four clusters within each monomer) [Igarashi 1997]; cytochrome c (with heme) [Nishigaya 2016]; heme (c-type hemes and P-460-type heme) [Nishigaya 2016]
Metals and ions in Nitrosomonas europaea: Ce(NH4)2(NO3)6 (0.1 mM, stimulates the rate of oxidation of NH2OH 2.6-fold and inhibits production of HNO2 by 40%) [Hooper 1979]; Mn2+ (0.001 mM, stimulation of NH2OH utilization, stimulation at pH 6 and pH 9 is approximately 40% greater than at pH 7 and pH 8) [Hooper 1979]; the presence of Mn2+ results in decreased formation of NO and increased formation of N2O [Hooper 1979]; Fe (enzyme contains 20 mol of iron but no other metals) [Hooper 1978]; Fe (heme Fe) [Arp 2002, Hendrich 2002, Cabail 2005]; Fe2+ (heme) [Nishigaya 2016]
Activators (+) in Nitrosomonas europaea: diethyldithiocarbamate (stimulation of nitrite production at 0.1 mM) [Hooper 1977]; no significant changes in the NeHAO and NoHAO activities by addition of 0.5% DMSO and 0.01% Triton X-100 [Nishigaya 2016]
Inhibitors (-) in Nitrosomonas europaea: phenazine methosulfate (inhibitory above 0.1 mM) [Rees 1968a]; CO [Hooper 1984]; Ce(NH4)2(NO3)6 (0.1 mM, stimulates the rate of oxidation of NH2OH 2.6-fold and inhibits production of HNO2 by 40%) [Hooper 1979]; Co(NO3)2 (0.1 mM, 70% inhibition of the rate of nitrite synthesis) [Hooper 1979]; H2O2 (inhibits one step of oxidation of NH2OH to HNO) [Hooper 1979]; Mn2+ (complete inhibition of nitrite synthesis at 0.1 mM; complete inhibition of the oxidation of HNO to NO at 0.001 mM, inhibition of HNO2 synthesis is the same at pH 6,7,8 and 9) [Hooper 1979]; KCN (20% inhibition at 0.5 mM) [Yamanaka 1979]; diethyldithiocarbamate (inhibition of nitrate production at 0.1 mM) [Hooper 1977]; hydrazine (50% inhibition at 0.1 mM) [Hooper 1977]; KCN (50% inhibition at 1 mM) [Hooper 1977]; 2',2'-dipyridyl (50% inhibition at 0.1 mM) [Ritchie 1974]; 8-hydroxyquinoline (50% inhibition at 0.2 mM) [Ritchie 1974]; azide (50% inhibition at 3.2 mM) [Ritchie 1974]; KCN (50% inhibition at 0.07 mM) [Ritchie 1974]; Na2S (50% inhibition at 0.3 mM) [Ritchie 1974]; o-phenanthroline (50% inhibition at 0.12 mM) [Ritchie 1974]; CO (competition of CO and O2 for P460) [Hooper 1982]; H2O2 only affects P-460, c-hemes remain unaffected [Collins 1993]; hydroxyethyl-hydrazine [Logan 1995a]; methyl-hydrazine [Logan 1995a]; phenyl hydrazine (N2H3 protects) [Logan 1995a]; Cd2+ (decreases in hydroxylamine oxidoreductase-specific oxygen uptake rate followed by a recovery of hydroxylamine oxidoreductase-specific oxygen uptake rate above steady-state levels do occur upon exposure to Cd2+ concentrations of 0.03 mM and greater) [Radniecki 2009]; hydroxylamine oxidoreductase-specific oxygen uptake rates are not adversely affected at Cd2+ concentrations up to 0.02 mM [Radniecki 2009]; in the presence of Ru(NH3)2+ and Ru(NH3)3+ at ratios exceeding 200:1, HAO exhibits no detectable Ru(NH3)2+-NO2- oxidoreductase activity [Kostera 2010]; cyanide (active site inhibitor) [Hendrich 1994]; N2H4 [Hendrich 1994]; NH2OH [Hendrich 1994]; no significant changes in the NeHAO and NoHAO activities by addition of 0.5% DMSO and 0.01% Triton X-100 [Nishigaya 2016]; phenylhydrazine (an HAO enzyme specific inhibitor, inhibits about 60% of enzyme NeHAO activity at 0.01 mM) [Nishigaya 2016]
IC50 in Nitrosomonas europaea: 0.00101 mM for phenylhydrazine (pH 7.0, 25°C) [Nishigaya 2016]
KM in Nitrosomonas europaea: 0.017 mM for ferricytochrome c (from tuna) [Yamanaka 1979]; 0.025 mM for ferricytochrome c (from Rhodospirillum rubrum, Saccharomyces oviformis and cow) [Yamanaka 1979]; 0.036 mM for ferricytochrome c (from horse) [Yamanaka 1979]; 0.04 mM for ferricytochrome c (from Chlorobium limicola forma sp. thiosulfatophilum) [Yamanaka 1979]; 0.2 mM for ferricytochrome c (from Thiobacillus novellus) [Yamanaka 1979]; 0.003 mM for hydrazine (pH 7.5, 25°C, with enzyme form HAO-A, that forms only the monocyano derivative of heme P460) [Logan 1995b]; 0.005 mM for hydrazine (pH 7.5, 25°C, with enzyme form HAO-B, that forms a mono- and dicyano complex) [Logan 1995b]
kcat in Nitrosomonas europaea: overview: effect of pH on rate of reduction of heme c553 of the enzyme by NH2OH, rate constant for reduction of hemes of the enzyme by dithionite at 2°C and 19°C and by NH2OH or NH2NH2 at 2°C [Hooper 1984]; 158 s-1 for nitrite [Hooper 1978]; 383 s-1 for hydroxylamine (oxidized) [Hooper 1978]
Specific activity in Nitrosomonas europaea: 0.01 µmol/min/mg (crude lysate, in 0.1 M sodium glycine buffer at pH 8.8, temperature not specified in the publication) [Rees 1968a]; 0.6 µmol/min/mg (after 60fold purification, in 0.1 M sodium glycine buffer at pH 8.8, temperature not specified in the publication) [Rees 1968a]; 28 µmol/min/mg [Hooper 1978]; 8.94 µmol/min/mg (supernatant obtained by centrifugation) [Tokuyama 2004]
Function in Nitrosomonas europaea: physiological function (no single copy of hao is essential to the cell) [Hommes 1996]
Expression in Nitrosomonas europaea: the enzyme level remains highly stable during ammonia starvation. The enzyme level shows no significant change when the cells are incubated with 0.2 mM ammonia for 60 min at 4°C or 26°C [Nejidat 1997]; up-regulated (there is some increase in the enzyme level only after 4 h incubation of starved Nitrosomonas europaea cells with 2 mM ammonia) [Nejidat 1997]; up-regulated (mRNA expression is upregulated in the presence of NH4+) [Hommes 2002]
Localisation in Nitrosomonas europaea: cytoplasm [Rees 1968a]; soluble [Hooper 1978, Hendrich 2002]; periplasm [Arp 2002, Hendrich 2002]
Variants in Nitrosomonas europaea: mutants with only one or two of the three copies of the gene for hydroxylamine oxidoreductase have reduced enzyme activity [Yamagata 2000]
Subunits in Nitrosomonas europaea: homotrimer (3 * about 70000, SDS-PAGE) [Lipscomb 1982]; hexamer (3 * 63000 + 3 * 11000, (alpha,beta)3 subunit structure, SDS-PAGE, 200000 MW enzyme forms a 63000 MW monomer after heme removal, hydroxylamine oxidoreductase probably consists of 3 molecules of monoheme c-type cytochrome with a MW of 11000 and 3 tightly complexed molecules of a catalytically active MW 63000 protein containing 6 c-type hemes and one P-460 heme, SDS-PAGE) [Terry 1981]; x * 200000, sedimentation velocity analysis [Rees 1968b]; x * 63000, SDS-PAGE [Arciero 1993]; oligomer (alpha2 or alpha3 oligomeric structure with a subunit of 63 kDa, SDS-PAGE) [Arciero 1993]; x * 140000, active enzyme, SDS-PAGE [Nejidat 1997]; x * 63000, inactive enzyme, SDS-PAGE [Nejidat 1997]; oligomer (alpha2 oligomer) [Nejidat 1997]; dimer (hypothesis that the enzyme is functionally a dimer in which electrons rapidly equilibrate between the c-hemes of each subunit but not between oligomers) [Logan 1995b]; homotrimer (3 * 64000) [Arp 2002]; trimer (3 * 64000) [Arp 2002]; trimer (3 * 68000) [Hendrich 2002, Cabail 2003]; homotrimer (3 * 68000) [Cabail 2003]; trimer [Cabail 2005]; homotrimer [Kurnikov 2005, Pulcu 2007]; homotrimer (x-ray crystallography) [Cedervall 2009]; homotrimer (3 * 67100) [Cedervall 2009]; x * 200000 [Hooper 1991]; homotrimer (3 * 63000) [Hendrich 1994]; homotrimer (3 * 67000) [Igarashi 1997]
Molecular weight in Nitrosomonas europaea: 220000 Da (gel filtration) [Lipscomb 1982]; 11000 Da (3 * 63000 + 3 * 11000, (alpha,beta)3 subunit structure, SDS-PAGE, 200000 MW enzyme forms a 63000 MW monomer after heme removal, hydroxylamine oxidoreductase probably consists of 3 molecules of monoheme c-type cytochrome with a MW of 11000 and 3 tightly complexed molecules of a catalytically active MW 63000 protein containing 6 c-type hemes and one P-460 heme, SDS-PAGE) [Terry 1981]; 63000 Da (3 * 63000 + 3 * 11000, (alpha,beta)3 subunit structure, SDS-PAGE, 200000 MW enzyme forms a 63000 MW monomer after heme removal, hydroxylamine oxidoreductase probably consists of 3 molecules of monoheme c-type cytochrome with a MW of 11000 and 3 tightly complexed molecules of a catalytically active MW 63000 protein containing 6 c-type hemes and one P-460 heme, SDS-PAGE) [Terry 1981]; 180000-200000 Da (SDS-PAGE) [Terry 1981]; 175000-180000 Da (SDS-PAGE, gel filtration) [Yamanaka 1979]; 189000 Da (calculated from amino acid sequence) [Hooper 1978]; 200000 Da (sedimentation velocity experiments) [Rees 1968b]; 63000 Da (x * 63000, SDS-PAGE) [Arciero 1993]; 63000 Da (x * 63000, inactive enzyme, SDS-PAGE) [Nejidat 1997]; 140000 Da (SDS-PAGE) [Nejidat 1997]; 140000 Da (active enzyme, gel filtration) [Nejidat 1997]; 64000 Da (3 * 64000) [Arp 2002]; 68000 Da (3 * 68000) [Hendrich 2002, Cabail 2003]; 200000 Da (gel filtration) [Cabail 2003]; 204000 Da [Cabail 2005]; 67100 Da (3 * 67100) [Cedervall 2009]; 200000 Da (x * 200000) [Hooper 1991]; 63000 Da (3 * 63000) [Hendrich 1994]; 67000 Da (3 * 67000) [Igarashi 1997]
pH optimum in Nitrosomonas europaea: 10.5 (rate of reduction of hemes c 553 of the enzyme increases with pH) [Hooper 1984]; 9.5 [Yamanaka 1979]; 9.6 (assay at) [Tokuyama 2004]; 9.4 [Nishigaya 2016]
Temperature optimum in Nitrosomonas europaea: 25 °C (assay at) [Hooper 1978, Nishigaya 2016]; 45 °C (assay at) [Tokuyama 2004]
Temperature range in Nitrosomonas europaea: changes in enzyme conformation imposed by changes in solvent, temperature or pressure affect the rates of intramolecular electron transfer from the substrate site to c hemes [Balny 1988]
pH stability in Nitrosomonas europaea: 10.5 (enzyme is permanently inactivated above pH 10.5) [Hooper 1984]
Thermal stability in Nitrosomonas europaea: changes in enzyme conformation imposed by changes in solvent, temperature or pressure affect the rates of intramolecular electron transfer from the substrate site to c hemes [Balny 1988]
Stability in Nitrosomonas europaea: relative stable for 72 hours during ammonia starvation [Nejidat 1997]
Oxidation stability in Nitrosomonas europaea: on exposure to air, the 100% reduced enzyme sample is oxidized within about 1 min [Lipscomb 1982]; the enzyme is inactivated by incubation of 1 mM enzyme with a 5fold excess of peroxide for 1 h. The enzyme is also inactivated in the presence of H2O2 [Hendrich 1994]
Organic solvents in Nitrosomonas europaea: changes in enzyme conformation imposed by changes in solvent, temperature or pressure affect the rates of intramolecular electron transfer from the substrate site to c hemes [Balny 1988]
Crystal structure in Nitrosomonas europaea: microbatch-under-oil method, using 0.1 M potassium nitrate, 0.1 M MES pH 7.5 and 46% (v/v) PEG 400 [Cedervall 2009]; using 0.1 M potassium nitrate, 0.1 M MES pH 7.5 and 46% (w/v) PEG 400 [Cedervall 2009]; hanging drop vapor diffusion method, using 2.4 M ammonium sulfate, 50 mM Tris-HCL, at pH 8.0 [Igarashi 1997]; to 2.1 A resolution. Heme P460 contains two covalent cross-links between the porphyrin and a Tyr residue. When purified from source, an unknown physiological HAO binding partner NE1300 is present within the crystal. Protein NE1300 may play a structural role in the ternary complex with cytochrome c554, the physiological electron acceptor of the enzyme [Cedervall 2013]; purified enzyme, 2 weeks [Nishigaya 2016]
Cloning in Nitrosomonas europaea: cloned and expressed in Pseudomonas putida [Tatsuaki 1988]; expressed in Escherichia coli DH5alpha cells [Hommes 1996]; gene hao, sequence comparisons [Nishigaya 2016]
Purification in Nitrosomonas europaea: ammonium sulfate precipitation, DEAE-cellulose column chromatography, and Sephadex G-200 gel filtration [Rees 1968a]; ammonium sulfate precipitation, DEAE cellulose column chromatography, gel filtration [Hooper 1979]; ammonium sulfate precipitation [Nejidat 1997]; ammonium sulfate precipitation, octyl-Sepharose column chromatography, and Sephacryl S-200 gel filtration [Cabail 2003]; ammonium sulfate precipitation, Sepharose CL-6B column chromatography, DEAE-Sephacel column chromatography, and Sephadex G-100 gel filtration [Cedervall 2009]; ammonium sulfate precipitation, Sepharose CL-6B column chromatography, DEAE-Sephacel gel filtration, and Sephadex GĀ100 gel filtration [Cedervall 2009]; ammonium sulfate precipitation, Sepharose CL-6B column chromatography, DEAE-Sephacel gel filtration, octyl Sepharose column chromatography, and Sephadex G-100 gel filtration [Hooper 1991]; native enzyme from strain ATCC 19718 by anion exchange chromatography, gel filtration, and hdroxyapatite chromatography [Nishigaya 2016]
Application in Nitrosomonas europaea: analysis (use of hydroxylamine oxidoreductase to differentiate Nitrosomonas spp. and to identify autotrophic ammonia oxidizing bacteria. The ensembled use of single strand confirmation polymorphism and HAO enzyme zymogram in fingerprinting AOB provide better resolution and evenness, contributing significantly in autotrophic ammonia oxidizing bacteria diversity studies) [Keluskar 2013]
Names used in Nitrosomonas europaea: hydroxylamine oxidase [Rees 1968a, Rees 1968b]; hydroxylamine-cytochrome c reductase [Rees 1968a, Tokuyama 2004]; HAO [Lipscomb 1982, Arciero 1993, Hommes 1996, Nejidat 1997, Logan 1995b, Arp 2002, Hommes 2002, Hendrich 2002, Cabail 2003, Kurnikov 2005, Pulcu 2007, Radniecki 2009, Cedervall 2009, Kostera 2010, Hooper 1991, Hendrich 1994, Igarashi 1997, Nishigaya 2016, Smith 2019, Caranto 2017]; hydroxylamine oxidoreductase [Lipscomb 1982, Hooper 1979, Yamanaka 1980, Arciero 1993, Hommes 1996, Nejidat 1997, Arp 2002, Hommes 2002, Cabail 2003, Kurnikov 2005, Pulcu 2007, Cedervall 2009, Hooper 1991, Hendrich 1994, Igarashi 1997, Nishigaya 2016, Smith 2019, Caranto 2017]; hydroxylamine:oxygen oxidoreductase [Hooper 1979]; HCR [Tokuyama 2004]; HOA [Hommes 2002]; hydroxylamine cytochrome c554 oxidoreductase [Cabail 2005]; NeHAO [Nishigaya 2016]

References:
[Rees 1968a] Rees, M.K. Studies of the hydroxylamine metabolism of Nitrosomonas europaea. I. Purification of hydroxylamine oxidase (1968), Biochemistry, 7, 353-366.
[Tatsuaki 1988] Tatsuaki, T.; Yusuke, T.; Reiji, T. Cloning and expression of the hydroxylamine oxidase gene of Nitrosomonas europaea in Pseudomonas putida (1988), Hakko Kogaku Kaishi, 66, 103-107.
[Balny 1988] Balny, C.; Hooper, A.B. Effect of solvent, pressure and temperature on reaction rates of the multiheme hydroxylamine oxidoreductase. Evidence for conformational change (1988), Eur. J. Biochem., 176, 273-279.
[Prince 1987] Prince, R.C.; Hooper, A.B. Resolution of the hemes of hydroxylamine oxidoreductase by redox potentiometry and electron spin resonance spectroscopy (1987), Biochemistry, 26, 970-974.
[Hooper 1984] Hooper, A.B.; Tran, M.; Balny, C. Kinetics of reduction by substrate or dithionite and heme-heme electron transfer in the multiheme hydroxylamine oxidoreductase (1984), Eur. J. Biochem., 141, 565-571.
[Hooper 1983] Hooper, A.B.; Debey, P.; Andersson, K.K.; Balny, C. Heme P460 of hydroxylamine oxidoreductase of Nitrosomonas. Reaction with CO and H2O2 (1983), Eur. J. Biochem., 134, 83-87.
[Lipscomb 1982] Lipscomb, J.D.; Hooper, A.B. Resolution of multiple heme centers of hydroxylamine oxidoreductase from Nitrosomonas. 1. Electron paramagnetic resonance spectroscopy (1982), Biochemistry, 21, 3965-3972.
[Terry 1981] Terry, K.R.; Hooper, A.B. Hydroxylamine oxidoreductase: a 20-heme, 200 000 molecular weight cytochrome c with unusual denaturation properties which forms a 63 000 molecular weight monomer after heme removal (1981), Biochemistry, 20, 7026-7032.
[Hooper 1979] Hooper, A.B.; Terry, K.R. Hydroxylamine oxidoreductase of Nitrosomonas. Production of nitric oxide from hydroxylamine (1979), Biochim. Biophys. Acta, 571, 12-20.
[Yamanaka 1979] Yamanaka, T.; Shinra, M.; Takahashi, K.; Shibasaka, M. Highly purified hydroxylamine oxidoreductase derived from Nitrosomonas europaea. Some physicochemical and enzymatic properties (1979), J. Biochem., 86, 1101-1108.
[Hooper 1978] Hooper, A.B.; Maxwell, P.C.; Terry, K.R. Hydroxylamine oxidoreductase from Nitrosomonas: absorption spectra and content of heme and metal (1978), Biochemistry, 17, 2984-2989.
[Hooper 1977] Hooper, A.B.; Terry, K.R.; Maxwell, P.C. Hydroxylamine oxidoreductase of Nitrosomonas. Oxidation of diethyldithiocarbamate concomitant with stimulation of nitrite synthesis (1977), Biochim. Biophys. Acta, 462, 141-152.
[Andersson 1984] Andersson, K.K.; Kent, T.A.; Lipscomb, J.D.; Hooper, A.B.; Munck, E. Mossbauer, EPR, and optical studies of the P-460 center of hydroxylamine oxidoreductase from Nitrosomonas. A ferrous heme with an unusually large quadrupole splitting (1984), J. Biol. Chem., 259, 6833-6840.
[Rees 1968b] Rees, M.K. Studies on the hydroxylamine metabolism of Nitrosomonas europaea. II. Molecular properties of the electron-transport particle, hydroxylamine oxidase (1968), Biochemistry, 7, 366-372.
[Ritchie 1974] Ritchie, G.A.F.; Nicholas, D.J.D. The partial characterization of purified nitrite reductase and hydroxylamine oxidase from Nitrosomonas europaea (1974), Biochem. J., 138, 471-480.
[Nasri 1987] Nasri, H.; Fischer, J.; Weiss, R. Synthesis and characterization of five-coordinate high-spin iron(II) porphyrin complexes with unusually large quadrupole splittings. Models for the P460 center of hydroxylamine oxidoreductase from Nitrosomonas (1987), J. Am. Chem. Soc., 109, 2549-2550.
[Numata 1990] Numata, M.; Saito, T.; Yamazaki, Y.; Yamanaka, T. Cytochrome p-460 of Nitrosomonas europaea: further purification and further characterization (1990), J. Biochem., 108, 1016-1021.
[Hooper 1982] Hooper, A.B.; Balny, C. Reaction of oxygen with hydroxylamine oxidoreductase of Nitrosomonas (1982), FEBS Lett., 144, 299-303.
[Yamanaka 1980] Yamanaka, T.; Sakano, Y. Oxidation of hydroxylamine to nitrite catalyzed by hydroxylamine oxidoreductase purified from Nitrosomonas europaea (1980), Curr. Microbiol., 4, 239-244.
[Arciero 1998] Arciero, D.M.; Golombek, A.; Hendrich, M.P.; Hooper, A.B. Correlation of optical and EPR signals with the P460 heme of hydroxylamine oxidoreductase from Nitrosomonas europaea (1998), Biochemistry, 37, 523-529.
[Arciero 1993] Arciero, D.M.; Hooper, A.B. Hydroxylamine oxidoreductase from Nitrosomonas europaea is a multimer of an octa-heme subunit (1993), J. Biol. Chem., 268, 14645-14654.
[Collins 1993] Collins, M.J.; Arciero, D.M.; Hooper, A.B. Optical spectropotentiometric resolution of the hemes of hydroxylamine oxidoreductase. Heme quantitation and pH dependence of Em (1993), J. Biol. Chem., 268, 14655-14662.
[Hendrich 2001] Hendrich, M.P.; Petasis, D.; Arciero, D.M.; Hooper, A.B. Correlations of structure and electronic properties from EPR spectroscopy of hydroxylamine oxidoreductase (2001), J. Am. Chem. Soc., 123, 2997-3005.
[Hommes 1996] Hommes, N.G.; Sayavedra-Soto, L.A.; Arp, D.J. Mutagenesis of hydroxylamine oxidoreductase in Nitrosomonas europaea by transformation and recombination (1996), J. Bacteriol., 178, 3710-3714.
[Logan 1995a] Logan, M.S.P.; Hooper, A.B. Suicide Inactivation of Hydroxylamine Oxidoreductase of Nitrosomonas europaea by Organohydrazines (1995), Biochemistry, 34, 9257-9264.
[Nejidat 1997] Nejidat, A.; Shmuely, H.; Abeliovich, A. Effect of ammonia starvation on hydroxylamine oxidoreductase activity of Nitrosomonas europaea (1997), J. Biochem., 121, 957-960.
[Yamagata 2000] Yamagata, A.; Hirota, R.; Kato, J.; Kuroda, A.; Ikeda, T.; Takiguchi, N.; Ohtake, H. Mutational analysis of the multicopy hao gene coding for hydroxylamine oxidoreductase in Nitrosomonas sp. strain ENI-11 (2000), Biosci. Biotechnol. Biochem., 64, 1754-1757.
[DiSpirito 1985] DiSpirito, A.; Taaffe, L.R.; Lipscomb, J.D.; Hooper, A.B. A 'blue' copper oxidase from Nitrosomonas europaea (1985), Biochim. Biophys. Acta, 827, 320-326.
[Logan 1995b] Logan, M.S.P.; Balny, C.; Hooper, A.B. Reaction with cyanide of hydroxylamine oxidoreductase of Nitrosomonas europaea (1995), Biochemistry, 34, 9028-9037.
[Tokuyama 2004] Tokuyama, T.; Mine, A.; Kamiyama, K.; Yabe, R.; Satoh, K.; Matsumoto, H.; Takahashi, R.; Itonaga, K. Nitrosomonas communis strain YNSRA, an ammonia-oxidizing bacterium, isolated from the reed rhizoplane in an aquaponics plant (2004), J. Biosci. Bioeng., 98, 309-312.
[Arp 2002] Arp, D.J.; Sayavedra-Soto, L.A.; Hommes, N.G. Molecular biology and biochemistry of ammonia oxidation by Nitrosomonas europaea (2002), Arch. Microbiol., 178, 250-255.
[Hommes 2002] Hommes, N.G.; Sayavedra-Soto, L.A.; Arp, D.J. The roles of the three gene copies encoding hydroxylamine oxidoreductase in Nitrosomonas europaea (2002), Arch. Microbiol., 178, 471-476.
[Hendrich 2002] Hendrich, M.P.; Upadhyay, A.K.; Riga, J.; Arciero, D.M.; Hooper, A.B. Spectroscopic characterization of the NO adduct of hydroxylamine oxidoreductase (2002), Biochemistry, 41, 4603-4611.
[Cabail 2003] Cabail, M.Z.; Pacheco, A.A. Selective one-electron reduction of Nitrosomonas europaea hydroxylamine oxidoreductase with nitric oxide (2003), Inorg. Chem., 42, 270-272.
[Cabail 2005] Cabail, M.Z.; Kostera, J.; Pacheco, A.A. Laser photoinitiated nitrosylation of 3-electron reduced Nm europaea hydroxylamine oxidoreductase: kinetic and thermodynamic properties of the nitrosylated enzyme (2005), Inorg. Chem., 44, 225-231.
[Kurnikov 2005] Kurnikov, I.V.; Ratner, M.A.; Pacheco, A.A. Redox equilibria in hydroxylamine oxidoreductase. Electrostatic control of electron redistribution in multielectron oxidative processes (2005), Biochemistry, 44, 1856-1863.
[Pulcu 2007] Pulcu, G.S.; Elmore, B.L.; Arciero, D.M.; Hooper, A.B.; Elliott, S.J. Direct electrochemistry of tetraheme cytochrome c(554) from Nitrosomonas europaea: redox cooperativity and gating (2007), J. Am. Chem. Soc., 129, 1838-1839.
[Radniecki 2009] Radniecki, T.S.; Semprini, L.; Dolan, M.E. Expression of merA, trxA, amoA, and hao in continuously cultured Nitrosomonas europaea cells exposed to cadmium sulfate additions (2009), Biotechnol. Bioeng., 104, 1004-1011.
[Cedervall 2009] Cedervall, P.E.; Hooper, A.B.; Wilmot, C.M. Crystallization and preliminary X-ray crystallographic analysis of a new crystal form of hydroxylamine oxidoreductase from Nitrosomonas europaea (2009), Acta Crystallogr. Sect. F, 65, 1296-1298.
[Kostera 2010] Kostera, J.; McGarry, J.; Pacheco, A. Enzymatic interconversion of ammonia and nitrite: The right tool for the job (2010), Biochemistry, 49, 8546-8553.
[Hooper 1991] Hooper, A. Spectroscopic and rapid kinetic studies of reduction of cytochrome c554 by hydroxylamine oxidoreductase from Nitrosomonas europaea (1991), Biochemistry, 30, 11466-11472.
[Hendrich 1994] Hendrich, M.; Logan, M.; Andersson, K.; Arciero, D.; Lipscomb, J.; Hooper, A. The active site of hydroxylamine oxidoreductase from Nitrosomonas: Evidence for a new metal cluster in enzymes (1994), J. Am. Chem. Soc., 116, 11961-11968.
[Igarashi 1997] Igarashi, N.; Moriyama, H.; Fujiwara, T.; Fukumori, Y.; Tanaka, N. The 2.8 A structure of hydroxylamine oxidoreductase from a nitrifying chemoautotrophic bacterium, Nitrosomonas europaea (1997), Nat. Struct. Biol., 4, 276-284.
[Cedervall 2013] Cedervall, P.; Hooper, A.B.; Wilmot, C.M. Structural studies of hydroxylamine oxidoreductase reveal a unique heme cofactor and a previously unidentified interaction partner (2013), Biochemistry, 52, 6211-6218.
[Keluskar 2013] Keluskar, R.; Desai, A. Evaluation of hydroxylamine oxidoreductase as a functional and phylogenetic marker to differentiate Nitrosomonas spp (2013), J. Basic Microbiol., 54, 261-268.
[Nishigaya 2016] Nishigaya, Y.; Fujimoto, Z.; Yamazaki, T. Optimized inhibition assays reveal different inhibitory responses of hydroxylamine oxidoreductases from beta- and gamma-proteobacterial ammonium-oxidizing bacteria (2016), Biochem. Biophys. Res. Commun., 476, 127-133 .
[Smith 2019] Smith, M.A.; Majer, S.H.; Vilbert, A.C.; Lancaster, K.M. Controlling a burn outer-sphere gating of hydroxylamine oxidation by a distal base in cytochrome P460 (2019), Chem. Sci., 10, 3756-3764 .
[Caranto 2017] Caranto, J.D.; Lancaster, K.M. Nitric oxide is an obligate bacterial nitrification intermediate produced by hydroxylamine oxidoreductase (2017), Proc. Natl. Acad. Sci. USA, 114, 8217-8222 .